adrb2a (ZFIN:ZDB-GENE-100414-3)
GO-CAM causal activity model. Organism: Danio rerio.

Annotated activities:
- adrb2a acts causally upstream of or within regulation of heart rate [PMID 21490253]
- adrb2a acts causally upstream of or within pigmentation [PMID 19540320]